Schematic overview of the brassinosteroid pathway components that are targeted by BPC6 in vivo
Phylogenetic Analyses and GAGA-Motif Binding Studies of BBR/BPC Proteins Lend to Clues in GAGA-Motif Recognition and a Regulatory Role in Brassinosteroid Signaling. Marius L. Theune, et al. Front Plant Sci. 2019;10:466. PMC6477699, F11

Schematic overview of the brassinosteroid pathway components that are targeted by BPC6 in vivo. The composition of the overview is derived from previous publications (; ; ). All genes of the brassinosteroid signaling component, except for BES1, are targeted by BPC6 with high confidence. As BPC6 binding to BES1 is only weak, it is colored with stripes.

Candidate Homo sapiens genes, from OCR of the figure and alias matching: ARF4, AHSA1, SIRT6, HDAC7, SIRT4, HDAC6, HDAC5, BIN2, HDAC2, SIRT7, HDAC10, HDAC3, HDAC8, HDAC11, SIRT5, SIRT3, SIRT2, HDAC9, SET, HDAC4, SIRT1, HDAC1, TNFSF14, MYBL2
